Siderophore biosynthesis in Staphylococcus aureus (strain bovine RF122 / ET3-1)

Class: Siderophore biosynthesis

Member: N-(2-amino-2-carboxyethyl)-L-glutamate synthase, gene sbnA (SAB0055), UniProt Q2YUU0, EC 2.5.1.140
  O-phospho-L-serine + L-glutamate = N-[(2S)-2-amino-2-carboxyethyl]-L-glutamate + phosphate + H(+) [RHEA:52384]
  Cofactors: pyridoxal 5'-phosphate
  Evidence for the pathway: by similarity
